1,2-dihexadecanoyl-sn-glycero-3-phosphocholine(in) + ATP + H2O = 1,2-dihexadecanoyl-sn-glycero-3-phosphocholine(out) + ADP + phosphate + H(+)
Rhea reaction RHEA:66340

Left side:
- 1,2-dihexadecanoyl-sn-glycero-3-phosphocholine (inside): CHEBI:72999; formula C40H80NO8P, charge 0; SMILES CCCCCCCCCCCCCCCC(=O)OC[C@H](COP(=O)([O-])OCC[N+](C)(C)C)OC(=O)CCCCCCCCCCCCCCC
- ATP [ATP(4−)]: CHEBI:30616; formula C10H12N5O13P3, charge -4; SMILES Nc1ncnc2c1ncn2[C@@H]1O[C@H](COP(=O)([O-])OP(=O)([O-])OP(=O)([O-])[O-])[C@@H](O)[C@H]1O
- H2O [water]: CHEBI:15377; formula H2O, charge 0; SMILES O
Right side:
- 1,2-dihexadecanoyl-sn-glycero-3-phosphocholine (outside): CHEBI:72999; formula C40H80NO8P, charge 0; SMILES CCCCCCCCCCCCCCCC(=O)OC[C@H](COP(=O)([O-])OCC[N+](C)(C)C)OC(=O)CCCCCCCCCCCCCCC
- ADP [ADP(3−)]: CHEBI:456216; formula C10H12N5O10P2, charge -3; SMILES Nc1ncnc2c1ncn2[C@@H]1O[C@H](COP(=O)([O-])OP(=O)([O-])[O-])[C@@H](O)[C@H]1O
- phosphate [hydrogenphosphate]: CHEBI:43474; formula HO4P, charge -2; SMILES O=P([O-])([O-])O
- H(+) [hydron]: CHEBI:15378; formula H, charge 1; SMILES [H+]
Reaction SMILES (left to right): CCCCCCCCCCCCCCCC(=O)OC[C@H](COP(=O)([O-])OCC[N+](C)(C)C)OC(=O)CCCCCCCCCCCCCCC.NC1=NC=NC2=C1N=CN2[C@@H]1O[C@H](COP(=O)([O-])OP(=O)([O-])OP(=O)([O-])[O-])[C@@H](O)[C@H]1O.[H]O[H]>>CCCCCCCCCCCCCCCC(=O)OC[C@H](COP(=O)([O-])OCC[N+](C)(C)C)OC(=O)CCCCCCCCCCCCCCC.NC1=NC=NC2=C1N=CN2[C@@H]1O[C@H](COP(=O)([O-])OP(=O)([O-])[O-])[C@@H](O)[C@H]1O.O=P([O-])([O-])O.[H+]
Status: approved, transport across a membrane, chemically balanced.
Specific form of: a 1,2-diacyl-sn-glycero-3-phosphocholine(in) + ATP + H2O = a 1,2-diacyl-sn-glycero-3-phosphocholine(out) + ADP + phosphate + H(+) (RHEA:66272)

Enzymes curated in Swiss-Prot (3 proteins, 3 organisms):
- Homo sapiens (Human): ABCA3, Phospholipid-transporting ATPase ABCA3 (Q99758; physiological direction left-to-right; experimental; PMID:27177387)
- Mus musculus (Mouse): Abca3, Phospholipid-transporting ATPase ABCA3 (Q8R420; physiological direction left-to-right; by similarity)
- Rattus norvegicus (Rat): Abca3, Phospholipid-transporting ATPase ABCA3 (A0A0G2K1Q8; physiological direction left-to-right; by similarity)

Literature: PMID:27177387
